EC 2.7.1.179: kanosamine kinase (BRENDA)
Reaction: ATP + kanosamine = ADP + kanosamine 6-phosphate
Class: Transferases > Transferring phosphorus-containing groups > Phosphotransferases with an alcohol group as acceptor
Synonyms: rifN
KEGG pathways: Biosynthesis of ansamycins; Biosynthesis of secondary metabolites
MetaCyc pathways: 3-amino-5-hydroxybenzoate biosynthesis

Protein:
- rifN (G0FS68); Amycolatopsis mediterranei, Amycolatopsis mediterranei S699 [Arakawa 2002]

Substrates and products:
- enzyme is specific for kanosamine. No substrates: glucose, mannose, galactose, fructose, glucosamine, and 3-amino-3-deoxy-D-fructose; Amycolatopsis mediterranei, Amycolatopsis mediterranei S699 [Arakawa 2002]
- ATP + kanosamine -> ADP + kanosamine 6-phosphate; Amycolatopsis mediterranei, Amycolatopsis mediterranei S699 [Arakawa 2002]

Function:
- physiological function (enzyme is part of the early stage aminoshikimate pathway in the formation of 3-amino-5-hydroxybenzoic acid); Amycolatopsis mediterranei [Arakawa 2002]

Cloning:
- expression in Escherichia coli; Amycolatopsis mediterranei [Arakawa 2002]

References:
[Arakawa 2002] Arakawa, K.; Mueller, R.; Mahmud, T.; Yu, T.W.; Floss, H.G. Characterization of the early stage aminoshikimate pathway in the formation of 3-amino-5-hydroxybenzoic acid: the RifN protein specifically converts kanosamine into kanosamine 6-phosphate (2002), J. Am. Chem. Soc., 124, 10644-10645.